Pathway figure: A Novel Signal Transduction Pathway that Modulates rhl Quorum Sensing and Bacterial Virulence in Pseudomonas aeruginosa
Paper: A Novel Signal Transduction Pathway that Modulates rhl Quorum Sensing and Bacterial Virulence in Pseudomonas aeruginosa . Qiao Cao, et al. PLoS Pathog. 2014 Aug;10(8):e1004340. PMC4148453, F7

Caption: The lines show the interaction between the players: arrow, activation; hammerheads, repression; solid line, a direct influence or direct connection; dotted line, a putative or indirect connection. The question mark (“?”) denotes a yet-unidentified factor (factors) required for triggering the kinase or phosphatase activity of BfmS. QteE reduces LasR protein stability . QteE also blocks RhlR accumulation, and this effect is independent of QteE's action on LasR . Inactivation of RpoS causes elevated levels of rhlI (but not rhlR) transcription . See text for details. OM, outer membrane. IM, inner membrane. AcP, acetyl phosphate.
